# Forssman blood group antigen biosynthesis
KEGG network element N01654, Homo sapiens
Type: Reference

Definition:
P -- GBGT1*Fs -> Forssman

Steps:
1) P (Globoside) is converted or moved to Forssman (Forssman antigen) by GBGT1*Fs (GBGT1*).

Variants:
* 26301v2 (GBGT1*Fs)  GBGT1 FORS allele

Metabolites:
* Globoside (G00094)
* Forssman antigen (G00095)

Genes:
* GBGT1; globoside alpha-1,3-N-acetylgalactosaminyltransferase 1 (FORS blood group) (GeneID 26301)

Network maps:
* Blood group carbohydrate antigen biosynthesis (nt06035)

Pathways:
* Glycosphingolipid biosynthesis - globo and isoglobo series (hsa00603)

References:
* Svensson L et al. Forssman expression on human erythrocytes: biochemical and genetic evidence of a new histo-blood group system. Blood 121:1459-68 (2013) PMID:23255552
